CMP-3-deoxy-D-manno-octulosonate biosynthesis in Tolumonas auensis (strain DSM 9187 / NBRC 110442 / TA 4)

Class: Nucleotide-sugar biosynthesis

Sub-pathway: CMP-3-deoxy-D-manno-octulosonate from 3-deoxy-D-manno-octulosonate and CTP
Step 1 of 1: 3-deoxy-manno-octulosonate cytidylyltransferase, gene kdsB (Tola_2232), UniProt C4L8W0, EC 2.7.7.38
  3-deoxy-alpha-D-manno-oct-2-ulosonate + CTP = CMP-3-deoxy-beta-D-manno-octulosonate + diphosphate [RHEA:23448]
  Location: Cytoplasm
  Evidence for the pathway: by sequence model
